Curated chemical-gene interactions, Comparative Toxicogenomics Database
Organism: Tetronarce californica

Interactions in context:
- the compound binds to and results in increased phosphorylation of ACHE protein (PMID 11453739)

Compound: methamidophos (MeSH C014655)
